Organism: Homo sapiens

Steps in order:

Step 1. TET1,2,3 oxidizes 5-methylcytosine to 5-hydroxymethylcytosine
Inputs: methylated DNA + 2OG + O2
Outputs: DNA containing 5-hmC + CO2 + SUCCA
Location: nucleoplasm
Catalysed by: TET1,2,3, DNA 5-methylcytosine dioxygenase activity (EC 1.14.11.80)
Activated by: AscH-
TET1, TET2, and TET3 each oxidize the 5-methyl group of 5-methylcytosine (5-mC) in DNA using molecular oxygen and 2-oxoglutarate as substrates and Fe(II) as a cofactor to yield 5-hydroxymethylcytosine (5-hmC), carbon dioxide, and succinate (Tahiliani et al. 2009, inferred from mouse in Ito et al. 2010). As inferred from mouse, sodium ascorbate (vitamin C) is required for full activity of these enzymes, presumably to maintain the ferrous state of iron (Fe2+) by acting as a reducing agent (Blaschke et al. 2013, Minor et al., 2013). The crystal structure of TET2 indicates that it binds specifically to 5-mC in CG dinucleotides and flips the base out of the helix into proximity of the catalytic Fe(II) where it is oxidized (Hu et al. 2013). TET3 is expressed in murine oocytes and zygotes and is implicated in demethylation of the male pronucleus after fertilization (Iqbal et al. 2011). As inferred from mouse, TET1 and TET2 appear to participate in differentiation of stem cells. TET1,TET2, and TET3 are involved in establishing the increased level of 5-hmC that is characteristic of adult neurons (Guo et al. 2011, inferred from mouse in Hahn et al. 2013). TET2 is expressed in hematopoietic cells where it appears to act as a tumor suppressor (Ko et al. 2010).
Where:
  2OG = 2-oxoglutarate(2-)
  SUCCA = succinate(2-)
  TET1,2,3 = any of TET1:Fe2+, TET2:Fe2+, TET3:Fe2+
  TET1:Fe2+ = complex of TET1, Fe2+
  TET2:Fe2+ = complex of TET2, Fe2+
  TET3:Fe2+ = complex of TET3, Fe2+
  AscH- = L-ascorbate
References, PMID: 19372391, 21496894, 21057493, 21321204, 23812591, 23548903, 20639862, 24315485, 23403289
Followed by: step 2

Step 2. TET1,2,3 oxidizes 5-hydroxymethylcytosine to 5-formylcytosine
Inputs: DNA containing 5-hmC + 2OG + O2
Outputs: DNA containing 5-fC + CO2 + SUCCA + H2O
Location: nucleoplasm
Catalysed by: TET1,2,3, DNA 5-methylcytosine dioxygenase activity (EC 1.14.11.80)
As inferred from mouse, TET1, TET2, and TET3 oxidize 5-hydroxymethylcytosine (5-hmC) in DNA using molecular oxygen and 2-oxoglutarate to yield 5-formylcytosine (5-fC), carbon dioxide, and succinate.
References, PMID: 23727577
Followed by: step 5, step 3

Step 3. TET1,2,3 oxidizes 5-formylcytosine to 5-carboxylcytosine
Inputs: DNA containing 5-fC + 2OG + O2
Outputs: CO2 + DNA containing 5-caC + SUCCA
Location: nucleoplasm
Catalysed by: TET1,2,3, DNA 5-methylcytosine dioxygenase activity (EC 1.14.11.80)
As inferred from mouse, TET1, TET2, and TET3 each oxidize 5-formylcytosine (5-fC) in DNA using molecular oxygen and 2-oxoglutarate to yield 5-carboxylcytosine (5-caC).
Followed by: step 4

Step 4. TDG excises 5-carboxylcytosine
Inputs: TDG + DNA containing 5-caC
Outputs: 5-caC + TDG:AP-dsDNA
Location: nucleoplasm
Catalysed by: TDG, DNA N-glycosylase activity (EC 3.2.2)
Thymine DNA glycosylase (TDG) excises 5-carboxylcytosine (5-caC) from DNA (Maiti and Drohat 2011, Hashimoto et al. 2012, Zhang et al. 2012, inferred from mouse in He et al. 2011) by flipping the base out of the helix and cleaving the N-glycosidic bond to leave an abasic site (apurinic/apyrimidinic site, AP site) (Hashimoto et al. 2012, Zhang et al. 2012). TDG interacts with the G opposite the excised base and remains bound to the abasic site (Maiti et al. 2008). Dissociation of TDG from DNA is the rate-limiting step of the reaction.
Where:
  5-caC = 5-carboxycytosine
  TDG:AP-dsDNA = complex of AP-dsDNA, TDG
References, PMID: 22327402, 22962365, 21862836, 21817016, 18587051

Step 5. TDG excises 5-formylcytosine
Inputs: DNA containing 5-fC + TDG
Outputs: 5-fC + TDG:AP-dsDNA
Location: nucleoplasm
Catalysed by: TDG, DNA N-glycosylase activity (EC 3.2.2)
Thymine DNA glycosylase (TDG) excises 5-formylcytosine (5-fC) from DNA (Maiti and Drohat 2011, Zhang et al. 2012, inferred from mouse in He et al. 2011) by flipping the base out of the helix and cleaving the N-glycosidic bond to leave an abasic site (apurinic/apyrimidinic site, AP site). TDG interacts with the G opposite the excised base and remains bound to the abasic site (Maiti et al 2008). Dissociation of TDG from DNA is the rate-limiting step of the reaction.
Where:
  5-fC = 5-formylcytosine
References, PMID: 22327402, 21862836, 18587051, 21817016

Participating genes (4): TDG, TET1, TET2, TET3

These steps make up the pathway: Oxidative demethylation of DNA
Reactome R-HSA-5221030; GO: chromosomal 5-methylcytosine DNA demethylation, oxidation pathway (GO:0141167)

Part of: Epigenetic regulation of gene expression

About 2-6% of all cytosine residues and 70-80% of cytosine residues in CG dinucleotides in mammalian cells are methylated at the 5 position of the pyrimidine ring. The cytosine residues are methylated by DNA methyltransferases after DNA replication and can be demethylated by passive dilution during subsequent replication or by active modification of the 5-methylcytosine base. Cytosine demethylation is developmentally regulated: one wave of demethylation occurs in primordial germ cells and one wave occurs by active demethylation in the male pronucleus after fertilization.
Some mechanisms of active demethylation remain controversial, however progressive oxidation of the methyl group of 5-methylcytosine followed by base excision by thymine DNA glycosylase (TDG) has been reproducibly demonstrated in vivo (reviewed in Wu and Zhang 2011, Franchini et al 2012, Cadet and Wagner 2013, Kohli and Zhang 2013, Ponnaluri et al. 2013, Rasmussen and Helin 2016). Ten-eleven translocation proteins TET1, TET2, and TET3 are dioxygenases that first oxidize 5-methylcytosine to 5-hydroxymethylcytosine (5-hmC) (Tahiliani et al. 2009, Ito et al. 2010), which is found in significant quantities and specific genomic locations in stem cells and neurons (Kinney and Pradhan 2013). TET proteins can further oxidize 5-hmC to 5-formylcytosine (5-fC) and then 5-carboxylcytosine (5-caC) (He et al. 2011, Ito et al. 2011). G:5-fC and G:5-caC base pairs are recognized by TDG, which excises the 5-fC or 5-caC and leaves an abasic site.
TET1 in mouse is expressed in neurons and its expression depends on neuronal activity (Guo et al. 2011, Kaas et al. 2013, Zhang et al. 2013). TET1 is also found in embryonic stem cells (Ficz et al. 2011, Koh et al. 2011, Wu et al. 2011) and in primordial germ cells of mice, where it plays a role in erasure of imprinting (Yamaguchi et al. 2013). TET3 is expressed in oocytes and zygotes of mice and is required for demethylation in the male pronucleus (Gu et al. 2011, Iqbal et al. 2011). TET2 is the most highly expressed TET family protein in hemopoietic stem cells and appears to act as a tumor suppressor. TET2 is also expressed in embryonic stem cells (Koh et al. 2011).
References, PMID: 23727577, 21496894, 21451524, 22956496, 21295276, 20639862, 24153300, 21817016, 23770080, 19372391, 21778364, 22974304, 24050399, 21321204, 21460836, 27036965, 24045206, 22156206